propanal + NADP(+) + H2O = propanoate + NADPH + 2 H(+)
Rhea reaction RHEA:27918

Left side:
- propanal: CHEBI:17153; formula C3H6O, charge 0; SMILES CCC=O
- NADP(+) [NADP(3−)]: CHEBI:58349; formula C21H25N7O17P3, charge -3; SMILES NC(=O)c1ccc[n+]([C@@H]2O[C@H](COP(=O)([O-])OP(=O)([O-])OC[C@H]3O[C@@H](n4cnc5c(N)ncnc54)[C@H](OP(=O)([O-])[O-])[C@@H]3O)[C@@H](O)[C@H]2O)c1
- H2O [water]: CHEBI:15377; formula H2O, charge 0; SMILES O
Right side:
- propanoate [propionate]: CHEBI:17272; formula C3H5O2, charge -1; SMILES CCC(=O)[O-]
- NADPH [NADPH(4−)]: CHEBI:57783; formula C21H26N7O17P3, charge -4; SMILES NC(=O)C1=CN([C@@H]2O[C@H](COP(=O)([O-])OP(=O)([O-])OC[C@H]3O[C@@H](n4cnc5c(N)ncnc54)[C@H](OP(=O)([O-])[O-])[C@@H]3O)[C@@H](O)[C@H]2O)C=CC1
- 2 x H(+) [hydron]: CHEBI:15378; formula H, charge 1; SMILES [H+]
Reaction SMILES (left to right): [H]C(=O)CC.NC(=O)C1=CC=C[N+]([C@@H]2O[C@H](COP(=O)([O-])OP(=O)([O-])OC[C@H]3O[C@@H](N4C=NC5=C4N=CN=C5N)[C@H](OP(=O)([O-])[O-])[C@@H]3O)[C@@H](O)[C@H]2O)=C1.[H]O[H]>>CCC(=O)[O-].NC(=O)C1=CN([C@@H]2O[C@H](COP(=O)([O-])OP(=O)([O-])OC[C@H]3O[C@@H](N4C=NC5=C4N=CN=C5N)[C@H](OP(=O)([O-])[O-])[C@@H]3O)[C@@H](O)[C@H]2O)C=CC1.[H+].[H+]
Status: approved, chemically balanced.
Gene Ontology function: GO:0033721 aldehyde dehydrogenase (NADP+) activity
Cross-references: MetaCyc RXN-8946
Specific form of: a short-chain fatty aldehyde + NADP(+) + H2O = a short-chain fatty acid + NADPH + 2 H(+) (RHEA:76967)

Enzymes curated in Swiss-Prot (5 proteins, 2 organisms):
- Escherichia coli (strain K12): puuC, Gamma-glutamyl-gamma-aminobutyraldehyde dehydrogenase (P23883; experimental; PMID:18668238); aldB, Aldehyde dehydrogenase B (P37685; experimental; PMID:15659684)
- Saccharomyces cerevisiae (strain ATCC 204508 / S288c) (Baker's yeast): ALD5, Aldehyde dehydrogenase 5, mitochondrial (P40047; physiological direction left-to-right; experimental; PMID:9473035); ALD4, Potassium-activated aldehyde dehydrogenase, mitochondrial (P46367; physiological direction left-to-right; experimental; PMID:9473035); ALD6, Magnesium-activated aldehyde dehydrogenase, cytosolic (P54115; physiological direction left-to-right; experimental; PMID:9473035)

Literature: PMID:15659684, PMID:9473035, PMID:18668238
